Organism: Escherichia coli (strain 55989 / EAEC)

Regulator: Arginine repressor, gene argR (EC55989_3650), UniProt B7LHT7
  Location: Cytoplasm
  Function: Regulates arginine biosynthesis genes.

Sub-pathway: L-ornithine from N(2)-acetyl-L-ornithine (linear)
Step 1 of 1: Acetylornithine deacetylase, gene argE (EC55989_4439), UniProt B7LA57, EC 3.5.1.16
  N(2)-acetyl-L-ornithine + H2O = L-ornithine + acetate [RHEA:15941]
  Cofactors: Zn(2+), Co(2+), glutathione
  Location: Cytoplasm
  Evidence for the pathway: by sequence model

Sub-pathway: L-arginine from L-ornithine and carbamoyl phosphate
Step 1 of 3: Ornithine carbamoyltransferase, gene argI (EC55989_4812), UniProt B7LCW4, EC 2.1.3.3
  carbamoyl phosphate + L-ornithine = L-citrulline + phosphate + H(+) [RHEA:19513]
  Location: Cytoplasm
  Evidence for the pathway: by sequence model
Step 2 of 3: Argininosuccinate synthase, gene argG (EC55989_3591), UniProt B7LHN6, EC 6.3.4.5
  L-citrulline + L-aspartate + ATP = 2-(N(omega)-L-arginino)succinate + AMP + diphosphate + H(+) [RHEA:10932]
  Location: Cytoplasm
  Evidence for the pathway: by sequence model
Step 3 of 3: Argininosuccinate lyase, gene argH (EC55989_4442), UniProt B7LA60, EC 4.3.2.1
  2-(N(omega)-L-arginino)succinate = fumarate + L-arginine [RHEA:24020]
  Location: Cytoplasm
  Evidence for the pathway: by sequence model

Sub-pathway: N(2)-acetyl-L-ornithine from L-glutamate
Step 2 of 4: Acetylglutamate kinase, gene argB (EC55989_4441), UniProt B7LA54, EC 2.7.2.8
  N-acetyl-L-glutamate + ATP = N-acetyl-L-glutamyl 5-phosphate + ADP [RHEA:14629]
  Location: Cytoplasm
  Function: Catalyzes the ATP-dependent phosphorylation of N-acetyl-L-glutamate.
  Evidence for the pathway: by sequence model

Pathway: L-arginine biosynthesis (amino-acid biosynthesis) in Escherichia coli (strain 55989 / EAEC).
